Reactions and enzymes of one metabolic pathway
1. 2 nitric oxide + menaquinol = nitrous oxide + menaquinone + H2O
   enzyme: nitric oxide reductase (cytochrome c) (EC 1.7.2.5); nitric oxide reductase (menaquinol) (EC 1.7.5.2)
   note: natural substrates
   ids: MetaCyc RXN-12129; BRENDA BR49575
2. nitric oxide + H2O + oxidized c-type cytochrome = nitrite + reduced c-type cytochrome + H+
   enzyme: nitrite reductase (NO-forming) (EC 1.7.2.1)
   note: natural substrates, generic, protein
   ids: MetaCyc NITRITE-REDUCTASE-CYTOCHROME-RXN
3. electron-transfer quinol + nitrate + H+ = electron-transfer quinone + H+ + nitrite + H2O
   enzyme: nitrate reductase (quinone) (EC 1.7.5.1) [Escherichia coli K-12 narG, narH, narI, narV, narY, narZ; Bacillus subtilis subsp. subtilis str. 168 narG, narH, narI]
   note: natural substrates
   ids: MetaCyc RXN-11236
4. reduced c-type cytochrome + nitrous oxide + H+ = oxidized c-type cytochrome + H2O + N2
   enzyme: nitrous-oxide reductase (EC 1.7.2.4)
   note: natural substrates, generic, protein
   ids: MetaCyc RXN-12130
5. nitrate + nitrite = nitrate + nitrite
   enzyme: no enzyme assigned
   note: natural substrates
   ids: MetaCyc TRANS-RXN0-239
Gene names in square brackets are Swiss-Prot proteins with that EC number.

Pathway: nitrate reduction VII (denitrification) (MetaCyc pathway; reactions matched in BKMS-react)